Organism: Homo sapiens

Components:
- OSBPL9 (Oxysterol-binding protein-related protein 9, UniProt Q96SU4)
- OSBPL11 (Oxysterol-binding protein-related protein 11, UniProt Q9BXB4)

hu.MAP: huMAP3_01764.1
Evidence: physical interaction evidence used in manual assertion (ECO:0000353); intact:EBI-25466730
References: PMID 36071159, PMID 20599956

Complex: OSBPL9-OSBPL11 oxysterol-binding protein-related complex
Complex Portal accession: CPX-8168

Lipid binding complex which plays a critical role in regulating phosphatidylinositol 4-phosphate in the trans-Golgi network, maintaining maintain lipid homeostasis between the endoplasmic reticulum and trans-Golgi network and regulating vesicle trafficking..Recruited by phosphatidylinositol-4 kinase type 2-alpha PI4K2A (Q9BTU6) following lysosomal membrane permeabilization to create new membrane contact sites between damaged lysosomes and the endoplasmic reticulum and transfer phosphatidylserine and cholesterol to support rapid lysosomal repair.

Gene Ontology: lysosomal membrane organization (GO:0097212); lysosomal membrane (GO:0005765); phosphatidylinositol-4-phosphate binding (GO:0070273); trans-Golgi network (GO:0005802); phospholipid homeostasis (GO:0055091)